L-leucine biosynthesis in Caldivirga maquilingensis (strain ATCC 700844 / DSM 13496 / JCM 10307 / IC-167)

Class: Amino-acid biosynthesis

Sub-pathway: L-leucine from 3-methyl-2-oxobutanoate
Step 2 of 4: 3-isopropylmalate dehydratase large subunit, gene leuC (Cmaq_1167), UniProt A8MDY8, EC 4.2.1.33
  (2R,3S)-3-isopropylmalate = (2S)-2-isopropylmalate [RHEA:32287]
  Cofactors: [4Fe-4S] cluster
  Function: Catalyzes the isomerization between 2-isopropylmalate and 3-isopropylmalate, via the formation of 2-isopropylmaleate.
  Evidence for the pathway: by sequence model
